Relations of Homo sapiens MIR1237 in Comparative Toxicogenomics Database, through Pathway Commons

MIR1237 is affected by 4,4'-sulfonyldiphenol [PMID 31601247]; Lactic Acid [PMID 30851411].